Organism: Ovis aries
Source: miRTarBase
Content: experimentally tested microRNA to target interactions; genes are those of the organism named

Repressed targets with strong evidence (1):
- SETD5 (SET domain containing 5): Luciferase reporter assay, qRT-PCR; PMID 24562769

microRNA: mmu-miR-126a-5p
